Pathway figure: Tankyrase and the canonical Wnt pathway protect lung cancer cells from EGFR inhibition
Paper: Tankyrase and the canonical Wnt pathway protect lung cancer cells from EGFR inhibition. Matias Casás-Selves, et al. Cancer Res. ;72(16):4154-4164. PMC3673784, FIGURE 1
Possible Homo sapiens genes, matched automatically to the figure's text: CER1, WNT2B, WIF1, FZD3, RP6, DVL3, GSK3B, TNKS, TNKS2, CSNK2A1, SMAD2, SMAD3, TCF4, BIRC5, JUN

Caption: A) Overview of screen and data analyses. B) Unsupervised hierarchical clustering of mapped sequences from individual samples. C) Mapping of SLuGs onto the Wnt/Tankyrase/β-catenin pathway. The number listed to the side of each component is the average fold-change of the most differentially represented shRNA targeting the indicated gene from gefitinib-treated NSCLC cells relative to untreated.
